A human disease entry

## Genes
(OI1/2/3/4) COL1A1 (collagen type I alpha 1 chain)
(OI2/3/4) COL1A2 (collagen type I alpha 2 chain)
(OI5) IFITM5 (interferon induced transmembrane protein 5)
(OI6) SERPINF1 (serpin family F member 1)
(OI7) CRTAP (cartilage associated protein)
(OI8) P3H1 (prolyl 3-hydroxylase 1)
(OI9) PPIB (peptidylprolyl isomerase B)
(OI10) SERPINH1 (serpin family H member 1)
(OI11) FKBP10 (FKBP prolyl isomerase 10)
(OI12) SP7 (Sp7 transcription factor)
(OI13) BMP1 (bone morphogenetic protein 1)
(OI14) TMEM38B (transmembrane protein 38B)
(OI15) WNT1 (Wnt family member 1)
(OI16) CREB3L1 (cAMP responsive element binding protein 3 like 1)
(OI17) SPARC (secreted protein acidic and cysteine rich)
(OI18) TENT5A (terminal nucleotidyltransferase 5A)
(OI19) MBTPS2 (membrane bound transcription factor peptidase, site 2)
(OI20) MESD (mesoderm development LRP chaperone)
(OI21) KDELR2 (KDEL endoplasmic reticulum protein retention receptor 2)
(OI22) CCDC134 (coiled-coil domain containing 134)
(OI23) PHLDB1 (pleckstrin homology like domain family B member 1)

## Pathways
Wnt signaling pathway (hsa04310)
Cytoskeleton in muscle cells (hsa04820)

## Networks
WNT signaling (nt06505)
Cytoskeleton in muscle cells (nt06539)

Name of this disease: Osteogenesis imperfecta
KEGG disease H00506
Category: Congenital malformation

Osteogenesis imperfecta (OI) is characterized by an inherited bone fragility mainly caused by mutations in type I collagen. Poor teeth development, blue sclerae and hearing impairment also manifest in individuals with OI. Mutations in the other genes have been recently identified.

## Subgroups
Combined osteogenesis imperfecta and Ehlers-Danlos syndrome

## Classification
Human diseases in ICD-11 classification > 20 Developmental anomalies > Multiple developmental anomalies or syndromes > LD24  Syndromes with skeletal anomalies as a major feature
Pathway-based classification of diseases > Signal transduction > nt06505  WNT signaling
Pathway-based classification of diseases > Cellular process > nt06539  Cytoskeleton in muscle cells

## Cross-references
ICD-11: LD24.K0
ICD-10: Q78.0
MeSH: D010013
OMIM: 166200 166210 259420 166220 610967 613982 610682 610915 259440 613848 610968 613849 614856 615066 615220 616229 616507 617952 301014 618644 619131 619795 620639

## References
Michou L and Brown JP. Genetics of bone diseases: Paget's disease, fibrous dysplasia, osteopetrosis, and osteogenesis imperfecta. Joint Bone Spine 78:252-8 (2011) PMID:20855225 [description, gene]
Van Dijk FS et al. Classification of Osteogenesis Imperfecta revisited. Eur J Med Genet 53:1-5 (2010) PMID:19878741 [description, gene]
Cho TJ et al. A single recurrent mutation in the 5'-UTR of IFITM5 causes osteogenesis imperfecta type V. Am J Hum Genet 91:343-8 (2012) PMID:22863190 [OI5]
Becker J et al. Exome sequencing identifies truncating mutations in human SERPINF1 in autosomal-recessive osteogenesis imperfecta. Am J Hum Genet 88:362-71 (2011) PMID:21353196 [OI6]
Morello R et al. CRTAP is required for prolyl 3- hydroxylation and mutations cause recessive osteogenesis imperfecta. Cell 127:291-304 (2006) PMID:17055431 [OI7]
Cabral WA et al. Prolyl 3-hydroxylase 1 deficiency causes a recessive metabolic bone disorder resembling lethal/severe osteogenesis imperfecta. Nat Genet 39:359-65 (2007) PMID:17277775 [OI8]
van Dijk FS et al. PPIB mutations cause severe osteogenesis imperfecta. Am J Hum Genet 85:521-7 (2009) PMID:19781681 [OI9]
Christiansen HE et al. Homozygosity for a missense mutation in SERPINH1, which encodes the collagen chaperone protein HSP47, results in severe recessive osteogenesis imperfecta. Am J Hum Genet 86:389-98 (2010) PMID:20188343 [OI10]
Barnes AM et al. Absence of FKBP10 in recessive type XI osteogenesis imperfecta leads to diminished collagen cross-linking and reduced collagen deposition in extracellular matrix. Hum Mutat 33:1589-98 (2012) PMID:22718341 [OI11]
Lapunzina P et al. Identification of a frameshift mutation in Osterix in a patient with recessive osteogenesis imperfecta. Am J Hum Genet 87:110-4 (2010) PMID:20579626 [OI12]
Asharani PV et al. Attenuated BMP1 function compromises osteogenesis, leading to bone fragility in humans and zebrafish. Am J Hum Genet 90:661-74 (2012) PMID:22482805 [OI13]
Volodarsky M et al. A deletion mutation in TMEM38B associated with autosomal recessive osteogenesis imperfecta. Hum Mutat 34:582-6 (2013) PMID:23316006 [OI14]
Fahiminiya S et al. Mutations in WNT1 are a cause of osteogenesis imperfecta. J Med Genet 50:345-8 (2013) PMID:23434763 [OI15]
Keller RB et al. Monoallelic and biallelic CREB3L1 variant causes mild and severe osteogenesis imperfecta, respectively. Genet Med 20:411-419 (2018) PMID:28817112 [OI16]
Mendoza-Londono R et al. Recessive osteogenesis imperfecta caused by missense mutations in SPARC. Am J Hum Genet 96:979-85 (2015) PMID:26027498 [OI17]
Doyard M et al. FAM46A mutations are responsible for autosomal recessive osteogenesis imperfecta. J Med Genet 55:278-284 (2018) PMID:29358272 [OI18]
Lindert U et al. MBTPS2 mutations cause defective regulated intramembrane proteolysis in X-linked osteogenesis imperfecta. Nat Commun 7:11920 (2016) PMID:27380894 [OI19]
Moosa S et al. Autosomal-Recessive Mutations in MESD Cause Osteogenesis Imperfecta. Am J Hum Genet 105:836-843 (2019) PMID:31564437 [OI20]
van Dijk FS et al. Interaction between KDELR2 and HSP47 as a Key Determinant in Osteogenesis Imperfecta Caused by Bi-allelic Variants in KDELR2. Am J Hum Genet 107:989-999 (2020) PMID:33053334 [OI21]
Dubail J et al. Homozygous Loss-of-Function Mutations in CCDC134 Are Responsible for a Severe Form of Osteogenesis Imperfecta. J Bone Miner Res 35:1470-1480 (2020) PMID:32181939 [OI22]
Tuysuz B et al. Biallelic frameshift variants in PHLDB1 cause mild-type osteogenesis imperfecta with regressive spondylometaphyseal changes. J Med Genet 60:819-826 (2023) PMID:36543534 [OI23]
